BSX (Homo sapiens): relations recorded in Comparative Toxicogenomics Database

BSX is affected by Resveratrol [PMID 23557933]; aflatoxin B1 [PMID 27153756, 30157460]; amosite asbestos [PMID 29626692]; benzo[a]pyrene [PMID 27901495, 30157460]; cadmium atom [PMID 35301059]; crocidolite asbestos [PMID 29626692]; cyclosporin A [PMID 27989131].